1-octadecanoyl-2-(9Z)-octadecenoyl-sn-glycero-3-phospho-1D-myo-inositol + ATP = 1-octadecanoyl-2-(9Z)-octadecenoyl-sn-glycero-3-phospho-1D-myo-inositol 5-phosphate + ADP + H(+)
Rhea reaction RHEA:40379

Left side:
- 1-octadecanoyl-2-(9Z)-octadecenoyl-sn-glycero-3-phospho-1D-myo-inositol [1-stearoyl-2-oleoyl-sn-glycero-3-phospho-1D-myo-inositol(1−)]: CHEBI:77163; formula C45H84O13P, charge -1; SMILES CCCCCCCC/C=C\CCCCCCCC(=O)O[C@H](COC(=O)CCCCCCCCCCCCCCCCC)COP(=O)([O-])O[C@@H]1[C@H](O)[C@H](O)[C@@H](O)[C@H](O)[C@H]1O
- ATP [ATP(4−)]: CHEBI:30616; formula C10H12N5O13P3, charge -4; SMILES Nc1ncnc2c1ncn2[C@@H]1O[C@H](COP(=O)([O-])OP(=O)([O-])OP(=O)([O-])[O-])[C@@H](O)[C@H]1O
Right side:
- 1-octadecanoyl-2-(9Z)-octadecenoyl-sn-glycero-3-phospho-1D-myo-inositol 5-phosphate [1-stearoyl-2-oleoyl-sn-glycero-3-phospho-1D-myo-inositol 5-phosphate(3−)]: CHEBI:77164; formula C45H83O16P2, charge -3; SMILES CCCCCCCC/C=C\CCCCCCCC(=O)O[C@H](COC(=O)CCCCCCCCCCCCCCCCC)COP(=O)([O-])O[C@H]1[C@H](O)[C@@H](OP(=O)([O-])[O-])[C@H](O)[C@@H](O)[C@H]1O
- ADP [ADP(3−)]: CHEBI:456216; formula C10H12N5O10P2, charge -3; SMILES Nc1ncnc2c1ncn2[C@@H]1O[C@H](COP(=O)([O-])OP(=O)([O-])[O-])[C@@H](O)[C@H]1O
- H(+) [hydron]: CHEBI:15378; formula H, charge 1; SMILES [H+]
Reaction SMILES (left to right): CCCCCCCC/C=C\CCCCCCCC(=O)O[C@H](COC(=O)CCCCCCCCCCCCCCCCC)COP(=O)([O-])O[C@@H]1[C@H](O)[C@H](O)[C@@H](O)[C@H](O)[C@H]1O.NC1=NC=NC2=C1N=CN2[C@@H]1O[C@H](COP(=O)([O-])OP(=O)([O-])OP(=O)([O-])[O-])[C@@H](O)[C@H]1O>>CCCCCCCC/C=C\CCCCCCCC(=O)O[C@H](COC(=O)CCCCCCCCCCCCCCCCC)COP(=O)([O-])O[C@H]1[C@H](O)[C@@H](OP(=O)([O-])[O-])[C@H](O)[C@@H](O)[C@H]1O.NC1=NC=NC2=C1N=CN2[C@@H]1O[C@H](COP(=O)([O-])OP(=O)([O-])[O-])[C@@H](O)[C@H]1O.[H+]
Status: approved, chemically balanced.

Enzymes curated in Swiss-Prot (10 proteins, 4 organisms):
- Homo sapiens (Human): PIP5K1B, Phosphatidylinositol 4-phosphate 5-kinase type-1 beta (O14986; physiological direction left-to-right; by similarity); PIP5K1C, Phosphatidylinositol 4-phosphate 5-kinase type-1 gamma (O60331; physiological direction left-to-right; experimental; PMID:22942276); PIP5K1A, Phosphatidylinositol 4-phosphate 5-kinase type-1 alpha (Q99755; physiological direction left-to-right; experimental; PMID:22942276)
- Mus musculus (Mouse): Pip5k1c, Phosphatidylinositol 4-phosphate 5-kinase type-1 gamma (O70161; physiological direction left-to-right; by similarity); Pip5k1b, Phosphatidylinositol 4-phosphate 5-kinase type-1 beta (P70181; physiological direction left-to-right; experimental; PMID:22942276); Pip5k1a, Phosphatidylinositol 4-phosphate 5-kinase type-1 alpha (P70182; physiological direction left-to-right; by similarity)
- Gallus gallus (Chicken): PIP5K1B, Phosphatidylinositol 4-phosphate 5-kinase type-1 beta (Q5ZJ58; physiological direction left-to-right; by similarity)
- Rattus norvegicus (Rat): Pip5k1a, Phosphatidylinositol 4-phosphate 5-kinase type-1 alpha (D3ZSI8; physiological direction left-to-right; by similarity); Pip5k1b, Phosphatidylinositol 4-phosphate 5-kinase type-1 beta (Q5CZZ9; physiological direction left-to-right; by similarity); Pip5k1c, Phosphatidylinositol 4-phosphate 5-kinase type-1 gamma (Q5I6B8; physiological direction left-to-right; by similarity)

Literature: PMID:22942276
